The Transmembrane Bis-cholic Acid Derivative (BCAD) Family (TC 1.D.120)

Transporter Classification Database family. Class 1: Channels/Pores; subclass 1.D: Non-Ribosomally Synthesized Channels.

The Transmembrane Bis-cholic Acid Derivative (BCAD) Family Bischolic acid derivative 1 linked by m-xylylene dicarbamate at the 3,3'-position was synthesized, and the single ion channel properties were examined (Yoshii et al. 2004). Compound 1 showed two clearly distinct conductances, 9.5 (type A) and 25.3 pS (type B), under 500 mM KCl symmetric salt conditions, whereas various conductances, ranging from 5-20 pS, were observed in the tetramethylether analogue. Results indicated that the replacement of four methylether groups with hydroxyls at the 7, 7', 12, and 12' positions in the bischolic acid framework influences the stability of aggregated (supramolecular) ion channel structures. Ion permeability ratios (potassium/chloride and potassium/sodium) for each type of channel were also determined (Yoshii et al. 2004).